Ligand: Oxymetazoline
Organism: Homo sapiens

Receptors in cell-cell communication lists:
1. ACKR3 (Atypical chemokine receptor 3): listed by MetaLinksDB; metabolite binding; score 270
2. ADORA1 (Adenosine receptor A1): listed by MetaLinksDB; metabolite binding; score 270
3. ADORA2A (Adenosine receptor A2a): listed by MetaLinksDB; metabolite binding; score 270
4. ADORA2B (Adenosine receptor A2b): listed by MetaLinksDB; metabolite binding; score 270
5. ADRA1A (Alpha-1A adrenergic receptor): listed by MetaLinksDB; metabolite binding; score 986; metabolite activation
6. ADRA1B (Alpha-1B adrenergic receptor): listed by MetaLinksDB; metabolite binding; score 973; metabolite activation
7. ADRA1D (Alpha-1D adrenergic receptor): listed by MetaLinksDB; metabolite binding; score 972; metabolite activation
8. ADRA2A (Alpha-2A adrenergic receptor): listed by MetaLinksDB; metabolite binding; score 994; metabolite activation
9. ADRA2C (Alpha-2C adrenergic receptor): listed by MetaLinksDB; metabolite binding; score 984; metabolite activation
10. ADRB1 (Beta-1 adrenergic receptor): listed by MetaLinksDB; metabolite binding; score 270
11. ADRB2 (Beta-2 adrenergic receptor): listed by MetaLinksDB; metabolite binding; score 270
12. ADRB3 (Beta-3 adrenergic receptor): listed by MetaLinksDB; metabolite binding; score 270
13. AGTR1 (Type-1 angiotensin II receptor): listed by MetaLinksDB; metabolite binding; score 270
14. AGTR2 (Type-2 angiotensin II receptor): listed by MetaLinksDB; metabolite binding; score 270
15. APLNR (Apelin receptor): listed by MetaLinksDB; metabolite binding; score 270
16. AVPR1A (Vasopressin V1a receptor): listed by MetaLinksDB; metabolite binding; score 270
17. AVPR1B (Vasopressin V1b receptor): listed by MetaLinksDB; metabolite binding; score 270
18. AVPR2 (Vasopressin V2 receptor): listed by MetaLinksDB; metabolite binding; score 270
19. BDKRB1 (B1 bradykinin receptor): listed by MetaLinksDB; metabolite binding; score 270
20. BRS3 (Bombesin receptor subtype-3): listed by MetaLinksDB; metabolite binding; score 270
21. CCKAR (Cholecystokinin receptor type A): listed by MetaLinksDB; metabolite binding; score 270
22. CCKBR (Gastrin/cholecystokinin type B receptor): listed by MetaLinksDB; metabolite binding; score 270
23. CCR1 (C-C chemokine receptor type 1): listed by MetaLinksDB; metabolite binding; score 270
24. CCR3 (C-C chemokine receptor type 3): listed by MetaLinksDB; metabolite binding; score 270
25. CCR4 (C-C chemokine receptor type 4): listed by MetaLinksDB; metabolite binding; score 270
26. CCR5 (C-C chemokine receptor type 5): listed by MetaLinksDB; metabolite binding; score 270
27. CCR9 (C-C chemokine receptor type 9): listed by MetaLinksDB; metabolite binding; score 270
28. CHRM4 (Muscarinic acetylcholine receptor M4): listed by MetaLinksDB; metabolite binding; score 253
29. CHRM5 (Muscarinic acetylcholine receptor M5): listed by MetaLinksDB; metabolite binding; score 209
30. CNR1 (Cannabinoid receptor 1): listed by MetaLinksDB; metabolite binding; score 270
31. CNR2 (Cannabinoid receptor 2): listed by MetaLinksDB; metabolite binding; score 270
32. CXCR4 (C-X-C chemokine receptor type 4): listed by MetaLinksDB; metabolite binding; score 270
33. CXCR6 (C-X-C chemokine receptor type 6): listed by MetaLinksDB; metabolite binding; score 270
34. DRD2 (Dopamine receptor D2): listed by MetaLinksDB; metabolite binding; score 270
35. DRD3 (Dopamine receptor D3): listed by MetaLinksDB; metabolite binding; score 270
36. DRD4 (Dopamine receptor D4): listed by MetaLinksDB; metabolite binding; score 270
37. DRD5 (Dopamine receptor D5): listed by MetaLinksDB; metabolite binding; score 270
38. EDNRA (Endothelin-1 receptor): listed by MetaLinksDB; metabolite binding; score 270
39. EDNRB (Endothelin receptor type B): listed by MetaLinksDB; metabolite binding; score 270
40. FFAR4 (Free fatty acid receptor 4): listed by MetaLinksDB; metabolite binding; score 270
41. GALR1 (Galanin receptor type 1): listed by MetaLinksDB; metabolite binding; score 270
42. GALR2 (Galanin receptor type 2): listed by MetaLinksDB; metabolite binding; score 270
43. GALR3 (Galanin receptor type 3): listed by MetaLinksDB; metabolite binding; score 270
44. GHSR (Growth hormone secretagogue receptor type 1): listed by MetaLinksDB; metabolite binding; score 270
45. GNRHR (Gonadotropin-releasing hormone receptor): listed by MetaLinksDB; metabolite binding; score 270
46. GPR119 (Glucose-dependent insulinotropic receptor): listed by MetaLinksDB; metabolite binding; score 270
47. GPR12 (G protein-coupled receptor 12): listed by MetaLinksDB; metabolite binding; score 270
48. GPR135 (G protein-coupled receptor 135): listed by MetaLinksDB; metabolite binding; score 270
49. GPR139 (Probable G protein-coupled receptor 139): listed by MetaLinksDB; metabolite binding; score 270
50. GPR142 (G protein-coupled receptor 142): listed by MetaLinksDB; metabolite binding; score 270
51. GPR148 (Probable G protein-coupled receptor 148): listed by MetaLinksDB; metabolite binding; score 270
52. GPR150 (Probable G protein-coupled receptor 150): listed by MetaLinksDB; metabolite binding; score 270
53. GPR151 (G protein-coupled receptor 151): listed by MetaLinksDB; metabolite binding; score 270
54. GPR173 (Probable G protein-coupled receptor 173): listed by MetaLinksDB; metabolite binding; score 270
55. GPR176 (G protein-coupled receptor 176): listed by MetaLinksDB; metabolite binding; score 270
56. GPR19 (Probable G protein-coupled receptor 19): listed by MetaLinksDB; metabolite binding; score 270
57. GPR22 (G protein-coupled receptor 22): listed by MetaLinksDB; metabolite binding; score 270
58. GPR26 (G protein-coupled receptor 26): listed by MetaLinksDB; metabolite binding; score 270
59. GPR27 (Probable G protein-coupled receptor 27): listed by MetaLinksDB; metabolite binding; score 270
60. GPR3 (G protein-coupled receptor 3): listed by MetaLinksDB; metabolite binding; score 270
61. GPR37 (Prosaposin receptor GPR37): listed by MetaLinksDB; metabolite binding; score 270
62. GPR37L1 (G protein-coupled receptor 37-like 1): listed by MetaLinksDB; metabolite binding; score 270
63. GPR39 (G protein-coupled receptor 39): listed by MetaLinksDB; metabolite binding; score 270
64. GPR45 (Probable G protein-coupled receptor 45): listed by MetaLinksDB; metabolite binding; score 270
65. GPR52 (G protein-coupled receptor 52): listed by MetaLinksDB; metabolite binding; score 270
66. GPR6 (G protein-coupled receptor 6): listed by MetaLinksDB; metabolite binding; score 270
67. GPR61 (G protein-coupled receptor 61): listed by MetaLinksDB; metabolite binding; score 270
68. GPR62 (G protein-coupled receptor 62): listed by MetaLinksDB; metabolite binding; score 270
69. GPR63 (Probable G protein-coupled receptor 63): listed by MetaLinksDB; metabolite binding; score 270
70. GPR65 (G protein-coupled receptor 65): listed by MetaLinksDB; metabolite binding; score 270
71. GPR78 (G protein-coupled receptor 78): listed by MetaLinksDB; metabolite binding; score 270
72. GPR83 (G protein-coupled receptor 83): listed by MetaLinksDB; metabolite binding; score 270
73. GPR84 (G protein-coupled receptor 84): listed by MetaLinksDB; metabolite binding; score 270
74. GPR85 (Probable G protein-coupled receptor 85): listed by MetaLinksDB; metabolite binding; score 270
75. GPR88 (G protein-coupled receptor 88): listed by MetaLinksDB; metabolite binding; score 270
76. GRPR (Gastrin-releasing peptide receptor): listed by MetaLinksDB; metabolite binding; score 270
77. HCRTR1 (Orexin/Hypocretin receptor type 1): listed by MetaLinksDB; metabolite binding; score 270
78. HCRTR2 (Orexin receptor type 2): listed by MetaLinksDB; metabolite binding; score 270
79. HRH2 (Histamine H2 receptor): listed by MetaLinksDB; metabolite binding; score 270
80. HRH3 (Histamine H3 receptor): listed by MetaLinksDB; metabolite binding; score 270
81. HRH4 (Histamine H4 receptor): listed by MetaLinksDB; metabolite binding; score 270
82. HTR1A (5-hydroxytryptamine receptor 1A): listed by MetaLinksDB; metabolite binding; score 836
83. HTR1B (5-hydroxytryptamine receptor 1B): listed by MetaLinksDB; metabolite binding; score 993
84. HTR1E (5-hydroxytryptamine receptor 1E): listed by MetaLinksDB; metabolite binding; score 956
85. HTR1F (5-hydroxytryptamine receptor 1F): listed by MetaLinksDB; metabolite binding; score 668
86. HTR2B (5-hydroxytryptamine receptor 2B): listed by MetaLinksDB; metabolite binding; score 917
87. HTR2C (5-hydroxytryptamine receptor 2C): listed by MetaLinksDB; metabolite binding; score 929
88. HTR4 (5-hydroxytryptamine receptor 4): listed by MetaLinksDB; metabolite binding; score 270
89. HTR5A (5-hydroxytryptamine receptor 5A): listed by MetaLinksDB; metabolite binding; score 270
90. HTR6 (5-hydroxytryptamine receptor 6): listed by MetaLinksDB; metabolite binding; score 385
91. HTR7 (5-hydroxytryptamine receptor 7): listed by MetaLinksDB; metabolite binding; score 351
92. KISS1R (KiSS-1 receptor): listed by MetaLinksDB; metabolite binding; score 270
93. LPAR1 (Lysophosphatidic acid receptor 1): listed by MetaLinksDB; metabolite binding; score 270
94. LPAR2 (Lysophosphatidic acid receptor 2): listed by MetaLinksDB; metabolite binding; score 270
95. LPAR3 (Lysophosphatidic acid receptor 3): listed by MetaLinksDB; metabolite binding; score 270
96. LTB4R (Leukotriene B4 receptor 1): listed by MetaLinksDB; metabolite binding; score 270
97. LTB4R2 (Leukotriene B4 receptor 2): listed by MetaLinksDB; metabolite binding; score 270
98. MC1R (Melanocyte-stimulating hormone receptor): listed by MetaLinksDB; metabolite binding; score 270
99. MC2R (Adrenocorticotropic hormone receptor): listed by MetaLinksDB; metabolite binding; score 270
100. MC3R (Melanocortin receptor 3): listed by MetaLinksDB; metabolite binding; score 270
101. MC4R (Melanocortin receptor 4): listed by MetaLinksDB; metabolite binding; score 270
102. MC5R (Melanocortin receptor 5): listed by MetaLinksDB; metabolite binding; score 270
103. MCHR1 (Melanin-concentrating hormone receptor 1): listed by MetaLinksDB; metabolite binding; score 270
104. MCHR2 (Melanin-concentrating hormone receptor 2): listed by MetaLinksDB; metabolite binding; score 270
105. MLNR (Motilin receptor): listed by MetaLinksDB; metabolite binding; score 270
106. NMBR (Neuromedin-B receptor): listed by MetaLinksDB; metabolite binding; score 270
107. NMUR1 (Neuromedin-U receptor 1): listed by MetaLinksDB; metabolite binding; score 270
108. NMUR2 (Neuromedin-U receptor 2): listed by MetaLinksDB; metabolite binding; score 270
109. NPBWR2 (Neuropeptides B/W receptor type 2): listed by MetaLinksDB; metabolite binding; score 270
110. NPFFR1 (Neuropeptide FF receptor 1): listed by MetaLinksDB; metabolite binding; score 270
111. NPFFR2 (Neuropeptide FF receptor 2): listed by MetaLinksDB; metabolite binding; score 270
112. NPSR1 (Neuropeptide S receptor): listed by MetaLinksDB; metabolite binding; score 270
113. NPY1R (Neuropeptide Y receptor type 1): listed by MetaLinksDB; metabolite binding; score 270
114. NPY2R (Neuropeptide Y receptor type 2): listed by MetaLinksDB; metabolite binding; score 270
115. NPY4R (Neuropeptide Y receptor type 4): listed by MetaLinksDB; metabolite binding; score 270
116. NPY5R (Neuropeptide Y receptor type 5): listed by MetaLinksDB; metabolite binding; score 270
117. NTSR1 (Neurotensin receptor type 1): listed by MetaLinksDB; metabolite binding; score 270
118. NTSR2 (Neurotensin receptor type 2): listed by MetaLinksDB; metabolite binding; score 270
119. OPN1LW (Long-wave-sensitive opsin 1): listed by MetaLinksDB; metabolite binding; score 270
120. OPN1SW (Short-wave-sensitive opsin 1): listed by MetaLinksDB; metabolite binding; score 270
121. OPN3 (Opsin-3): listed by MetaLinksDB; metabolite binding; score 270
122. OPN4 (Melanopsin): listed by MetaLinksDB; metabolite binding; score 270
123. OPN5 (Opsin-5): listed by MetaLinksDB; metabolite binding; score 270
124. OPRD1 (Delta-type opioid receptor): listed by MetaLinksDB; metabolite binding; score 270
125. OPRK1 (Kappa-type opioid receptor): listed by MetaLinksDB; metabolite binding; score 270
126. OPRL1 (Nociceptin receptor): listed by MetaLinksDB; metabolite binding; score 270
127. OPRM1 (Mu-type opioid receptor): listed by MetaLinksDB; metabolite binding; score 270
128. OXTR (Oxytocin receptor): listed by MetaLinksDB; metabolite binding; score 270
129. PRLHR (Prolactin-releasing peptide receptor): listed by MetaLinksDB; metabolite binding; score 270
130. PROKR1 (Prokineticin receptor 1): listed by MetaLinksDB; metabolite binding; score 270
131. PROKR2 (Prokineticin receptor 2): listed by MetaLinksDB; metabolite binding; score 270
132. PTGDR (Prostaglandin D2 receptor): listed by MetaLinksDB; metabolite binding; score 270
133. PTGER1 (Prostaglandin E2 receptor EP1 subtype): listed by MetaLinksDB; metabolite binding; score 270
134. PTGER2 (Prostaglandin E2 receptor EP2 subtype): listed by MetaLinksDB; metabolite binding; score 270
135. PTGER3 (Prostaglandin E2 receptor EP3 subtype): listed by MetaLinksDB; metabolite binding; score 270
136. PTGER4 (Prostaglandin E2 receptor EP4 subtype): listed by MetaLinksDB; metabolite binding; score 270
137. PTGFR (Prostaglandin F2-alpha receptor): listed by MetaLinksDB; metabolite binding; score 270
138. PTGIR (Prostacyclin receptor): listed by MetaLinksDB; metabolite binding; score 270
139. QRFPR (Pyroglutamylated RF-amide peptide receptor): listed by MetaLinksDB; metabolite binding; score 270
140. RHO (Rhodopsin): listed by MetaLinksDB; metabolite binding; score 270
141. RXFP3 (Relaxin-3 receptor 1): listed by MetaLinksDB; metabolite binding; score 270
142. RXFP4 (Relaxin-3 receptor 2): listed by MetaLinksDB; metabolite binding; score 270
143. SSTR1 (Somatostatin receptor type 1): listed by MetaLinksDB; metabolite binding; score 270
144. SSTR2 (Somatostatin receptor type 2): listed by MetaLinksDB; metabolite binding; score 270
145. SSTR4 (Somatostatin receptor type 4): listed by MetaLinksDB; metabolite binding; score 270
146. SSTR5 (Somatostatin receptor type 5): listed by MetaLinksDB; metabolite binding; score 270
147. TAAR1 (Trace amine-associated receptor 1): listed by MetaLinksDB; metabolite binding; score 270
148. TAAR2 (Trace amine-associated receptor 2): listed by MetaLinksDB; metabolite binding; score 270
149. TAAR5 (Trace amine-associated receptor 5): listed by MetaLinksDB; metabolite binding; score 270
150. TAAR6 (Trace amine-associated receptor 6): listed by MetaLinksDB; metabolite binding; score 270
151. TAAR8 (Trace amine-associated receptor 8): listed by MetaLinksDB; metabolite binding; score 270
152. TBXA2R (Thromboxane A2 receptor): listed by MetaLinksDB; metabolite binding; score 270
153. TRHR (Thyrotropin-releasing hormone receptor): listed by MetaLinksDB; metabolite binding; score 270
154. UTS2R (Urotensin-2 receptor): listed by MetaLinksDB; metabolite binding; score 270